1,4,5-trihydroxy-delta2,3-protoilludene (cpd33474) in ModelSEED biochemistry

formula C15H24O3, charge 0, mass 252.353; SMILES CC1(C)C[C@H]2C=C(CO)[C@]3(O)[C@H](O)C[C@]3(C)[C@H]2C1; InChIKey XEIBLVWXVKKEQP-IUBWNAFWSA-N

MetaCyc CPD-20142

Formed in:
- Delta6-Protoilludene => 1,4,5-trihydroxy-delta2,3-protoilludene (rxn45785)
Consumed in:
- Acetyl-CoA + 3 H+ + 3 Malonyl-CoA + 1,4,5-trihydroxy-delta2,3-protoilludene => H2O + 4 CoA + 3 CO2 + melleolide F (rxn44619)
- 1,4,5-trihydroxy-delta2,3-protoilludene + Orsellinyl-ArmB <=> ACP + melleolide F (rxn47355)
- 1,4,5-trihydroxy-delta2,3-protoilludene + orsellinoyl-[pks] <=> Polyketide-ACP-Proteins + melleolide F (rxn59388)